Regulon: TPP regulon
Species: Brucella melitensis 16M
Database: RegPrecise 3
Biological process: Thiamine biosynthesis
Effector: Thiamine pyrophosphate
Regulator family: RF00059
Regulog: TPP - Rhizobiales
Regulator type: RNA regulatory element
Size: 11 genes in 2 operons
Method: comparative genomics reconstruction; positions are relative to the first gene's start codon

Regulated operons:
Operon thiD-thiO-thiS-thiG-thiE-thiY1-tenA-thiX1
  Element: AAAATTCGTTGGGGT... at -153 (score 77.7)
  thiD (BMEI1732): Phosphomethylpyrimidine kinase (EC 2.7.4.7)
  thiO (BMEI1733): Glycine oxidase ThiO (EC 1.4.3.19)
  thiS (BMEI1734): Thiamine biosynthesis protein ThiS
  thiG (BMEI1735): Thiazole biosynthesis protein ThiG
  thiE (BMEI1736): Thiamin-phosphate pyrophosphorylase (EC 2.5.1.3)
  thiY1 (BMEI1737): Hydroxymethylpyrimidine ABC transporter, substrate-binding component
  tenA (BMEI1738): Thiaminase II (EC 3.5.99.2)
  thiX1 (BMEI1739): Hydroxymethylpyrimidine ABC transporter, transmembrane component
Operon thiB-thiP-thiQ
  Element: AGTCGCTCTAACGGG... at -210 (score 59.4)
  thiB (BMEI0285): Thiamin ABC transporter, substrate-binding component
  thiP (BMEI0284): Thiamin ABC transporter, transmembrane component
  thiQ (BMEI0283): Thiamin ABC transporter, ATPase component
